Virtual Cell model: Brown et al 2011 Purkinje Biochem-Electrophysiol SCA (part 6 of 8)

This is the PPR Model, a simplified model of the cerebellar Purkinje neuron that combines electrophysiology with detailed biochemistry. This model accompanies the 2010 manuscript entitled "Virtual NEURON: a Strategy For Merged Biochemical and Electrophysiological Modeling" by Sherry-Ann Brown, Ion Moraru, James Schaff, and Leslie M. Loew.

The PPR model developed in NEURON can be accessed in ModelDb (http://senselab.med.yale.edu/ModelDb/) by searching for the authors. 

Compartment mapping to manuscript description in Figure 1b:

i - soma
ii - maindendite
iii - smoothdistaldendriteshort
iv - smoothdistaldendritelong
v - spinydistaldendrite
vi - adjacentdendrite
vii - spine
viii - IO1smoooth
ix - IO1spiny
x - IO2smooth
xi - IO2spiny
xii - IO3smooth
xiii - IO3spiny
xiv - IO4smooth
xv - IO4spiny
xvi - IO5spiny
xvii - IO6spiny

293. KDGate_m_IO6spM: (nothing) => mKD_IO6spM [IO6spM]
   rate = (1000.0 * stim * (mKD_infin - mKD_IO6spM) / tau_mKD)
   with mKD_infin = (alpha_mKD / (alpha_mKD + beta_mKD)) molecules.um-2, tau_mKD = (10.0 / (q10 * (alpha_mKD + beta_mKD))) molecules.um-2.s-1, beta_mKD = (E / (F + exp(((G + Voltage_IO6spM) / H)))), H = 14.5 1, G = 99 1, F = 1 1, E = 35, alpha_mKD = (A / (B + exp(((C + Voltage_IO6spM) / D)))), D = -12.5 1, C = 17 1, B = 1 1, A = 8.5
   in IO6spM
294. CaTGate_m_smoothdistdenshort: (nothing) => mCaT_smDshortM [smDshortM]
   rate = (1000.0 * stim * (mCaT_infin - mCaT_smDshortM) / tau_mCaT)
   with mCaT_infin = (alpha_mCaT / (alpha_mCaT + beta_mCaT)) molecules.um-2, tau_mCaT = (1.0 / (q10 * (alpha_mCaT + beta_mCaT))) molecules.um-2.s-1, alpha_mCaT = (A / (B + exp(((C + Voltage_smDshortM) / D)))), D = -8 1, C = 21 1, B = 1 1, A = 2.6, beta_mCaT = (E / (F + exp(((G + Voltage_smDshortM) / H)))), H = 4 1, G = 40 1, F = 1 1, E = 0.18
   in smDshortM
295. PA_deg_adjacent_dendrite: PA_adjacent_dendrite [adjacent dendrite] => (nothing)
   modifier: PA_spine [spine]
   rate = (biochemOn * ((D * (rneck ^ 2.0) * (PA_adjacent_dendrite - PA_spine) / lneck / (r_d ^ 2.0) / l_star) + (D * (PA_adjacent_dendrite - PA_F) / l_star / lc)))
   with D = 43 um2.s-1, PA_F = 3.20298 uM
   in adjacent dendrite
296. CaTGate_h_adjden: (nothing) => hCaT_AM [AM]
   rate = (1000.0 * stim * (hCaT_infin - hCaT_AM) / tau_hCaT)
   with hCaT_infin = (alpha_hCaT / (alpha_hCaT + beta_hCaT)) molecules.um-2, tau_hCaT = (1.0 / (q10 * (alpha_hCaT + beta_hCaT))) molecules.um-2.s-1, beta_hCaT = (E / (F + exp(((G + v_AM) / H)))), H = -10 1, G = 50 1, F = 1 1, E = 0.19, alpha_hCaT = (A / (B + exp(((C + v_AM) / D)))), D = 8 1, C = 40 1, B = 1 1, A = 0.0025
   in AM
297. CalciumBuffering_smooth_distal_dendrite: (nothing) => Ca_shell_smooth_distal_dendrite_short [smooth distal dendrite short]
   rate = (bufferon * (Ca_inf - Ca_shell_smooth_distal_dendrite_short) / taur)
   in smooth distal dendrite short
298. PABMg_d: PABMg_spine [spine] => (nothing)
   modifier: PABMg_adjacent_dendrite [adjacent dendrite]
   rate = (0.75 * spineBiochemon * D * (PABMg_spine - PABMg_adjacent_dendrite) * (rneck ^ 2.0) / lneck / (rspine ^ 3.0))
   with D = 43 um2.s-1
   in spine
299. CaTGate_h_maindend: (nothing) => hCaT_MM [MM]
   rate = (1000.0 * stim * (hCaT_infin - hCaT_MM) / tau_hCaT)
   with hCaT_infin = (alpha_hCaT / (alpha_hCaT + beta_hCaT)) molecules.um-2, tau_hCaT = (1.0 / (q10 * (alpha_hCaT + beta_hCaT))) molecules.um-2.s-1, beta_hCaT = (E / (F + exp(((G + v_MM) / H)))), H = -10 1, G = 50 1, F = 1 1, E = 0.19, alpha_hCaT = (A / (B + exp(((C + v_MM) / D)))), D = 8 1, C = 40 1, B = 1 1, A = 0.0025
   in MM
300. CaTGate_h_spine: (nothing) => hCaT_SM [SM]
   rate = (1000.0 * spineElectrophysiolon * stim * (hCaT_infin - hCaT_SM) / tau_hCaT)
   with hCaT_infin = (alpha_hCaT / (alpha_hCaT + beta_hCaT)) molecules.um-2, tau_hCaT = (1.0 / (q10 * (alpha_hCaT + beta_hCaT))) molecules.um-2.s-1, beta_hCaT = (E / (F + exp(((G + v_SM) / H)))), H = -10 1, G = 50 1, F = 1 1, E = 0.19, alpha_hCaT = (A / (B + exp(((C + v_SM) / D)))), D = 8 1, C = 40 1, B = 1 1, A = 0.0025
   in SM
301. D28k_deg_adjacent_dendrite: D28k_adjacent_dendrite [adjacent dendrite] => (nothing)
   modifier: D28k_spine [spine]
   rate = (biochemOn * ((D * (rneck ^ 2.0) * (D28k_adjacent_dendrite - D28k_spine) / lneck / (r_d ^ 2.0) / l_star) + (D * (D28k_adjacent_dendrite - D28k_F) / l_star / lc)))
   with D = 28 um2.s-1, D28k_F = 75.8305 uM
   in adjacent dendrite
302. CaTGate_m_IO5spM: (nothing) => mCaT_IO5spM [IO5spM]
   rate = (1000.0 * stim * (mCaT_infin - mCaT_IO5spM) / tau_mCaT)
   with mCaT_infin = (alpha_mCaT / (alpha_mCaT + beta_mCaT)) molecules.um-2, tau_mCaT = (1.0 / (q10 * (alpha_mCaT + beta_mCaT))) molecules.um-2.s-1, alpha_mCaT = (A / (B + exp(((C + Voltage_IO5spM) / D)))), D = -8 1, C = 21 1, B = 1 1, A = 2.6, beta_mCaT = (E / (F + exp(((G + Voltage_IO5spM) / H)))), H = 4 1, G = 40 1, F = 1 1, E = 0.18
   in IO5spM
303. CG_deg_adjacent_dendrite: CG_adjacent_dendrite [adjacent dendrite] => (nothing)
   modifier: CG_spine [spine]
   rate = (biochemOn * cgbon * ((D * (rneck ^ 2.0) * (CG_adjacent_dendrite - CG_spine) / lneck / (r_d ^ 2.0) / l_star) + (D * (CG_adjacent_dendrite - CG_F) / l_star / lc)))
   with D = 15 um2.s-1, CG_F = 374.096 uM
   in adjacent dendrite
304. KDGate_h_adjden: (nothing) => hKD_AM [AM]
   rate = (1000.0 * stim * (hKD_infin - hKD_AM) / tau_hKD)
   with hKD_infin = (alpha_hKD / (alpha_hKD + beta_hKD)) molecules.um-2, tau_hKD = (1.0 / (1.6 * q10 * (alpha_hKD + beta_hKD))) molecules.um-2.s-1, beta_hKD = (E / (F + exp(((G + v_AM) / H)))), H = -8 1, G = 83 1, F = 1 1, E = 0.0055, alpha_hKD = (A / (B + exp(((C + v_AM) / D)))), D = 8 1, C = 89 1, B = 1 1, A = 0.0015
   in AM
305. CaEGate_m_IO2spM: (nothing) => mCaE_IO2spM [IO2spM]
   rate = (scaleGate * stim * (mCaE_infin - mCaE_IO2spM) / tau_mCaE)
   with mCaE_infin = (alpha_mCaE / (alpha_mCaE + beta_mCaE)) molecules.um-2, tau_mCaE = (4.0 / (q10 * (alpha_mCaE + beta_mCaE))) molecules.um-2.s-1, beta_mCaE = (E / (F + exp(((G + Voltage_IO2spM) / H)))), H = 4 1, G = 26 1, F = 1 1, E = 0.18, alpha_mCaE = (A / (B + exp(((C + Voltage_IO2spM) / D)))), D = -8 1, C = 7 1, B = 1 1, A = 2.6
   in IO2spM
306. KDGate_m_IO2spM: (nothing) => mKD_IO2spM [IO2spM]
   rate = (scaleGate * stim * (mKD_infin - mKD_IO2spM) / tau_mKD)
   with mKD_infin = (alpha_mKD / (alpha_mKD + beta_mKD)) molecules.um-2, tau_mKD = (10.0 / (q10 * (alpha_mKD + beta_mKD))) molecules.um-2.s-1, beta_mKD = (E / (F + exp(((G + Voltage_IO2spM) / H)))), H = 14.5 1, G = 99 1, F = 1 1, E = 35, alpha_mKD = (A / (B + exp(((C + Voltage_IO2spM) / D)))), D = -12.5 1, C = 17 1, B = 1 1, A = 8.5
   in IO2spM
307. CaT_IO3spM: Ca_Extracellular [Extracellular] <=> Ca_IO3sp [IO3sp]
   modifiers: mCaT_IO3spM [IO3spM], hCaT_IO3spM [IO3spM]
   rate = 0.0
   with carrierValence = 2 1, gCaT = (gCaTmaxIO3sp * mCaT_IO3spM * hCaT_IO3spM) 1
   in IO3spM
308. K23_IO3spM: K_Extracellular [Extracellular] <=> K_IO3sp [IO3sp]
   modifiers: mK23_IO3spM [IO3spM], zK23_IO3spM [IO3spM]
   rate = 0.0
   with carrierValence = 1 1, gK23 = (gK23maxIO3sp * mK23_IO3spM * (zK23_IO3spM ^ 2.0)) nS.um-2, gK23maxIO3sp = 0.00822895 1.0E-33 A2.m2.s3.item-3.kg-1
   in IO3spM
309. I_from_Spiny_Distal_Dendrite_to_smoothdistdenlong: ion_Extracellular [Extracellular] <=> ion_smooth_distal_dendrite_long [smooth distal dendrite long]
   rate = 0.0
   with carrierValence = 1 1
   in smDlongM
310. drive_pump_IO6spM: Ca_shell_Extracellular [Extracellular] <=> Ca_shell_IO6sp [IO6sp]
   rate = (IO6sp * pumpon * drive_pump / IO6spM)
   with drive_pump = - (Ca_shell_IO6sp * kt / (Ca_shell_IO6sp + kd)) uM.s-1, pumpon = 1 1
   in IO6spM
311. Leak_IO2smM: ion_Extracellular [Extracellular] <=> ion_IO2sm [IO2sm]
   rate = 0.0
   with carrierValence = 1 1, gLIO2sm = 0.00191915 nS.um-2
   in IO2smM
312. CaP2_spine: Ca_Extracellular [Extracellular] <=> Ca_spine [spine]
   modifier: mCaP2_SM [SM]
   rate = 0.0
   with carrierValence = 2 1, gCaP2 = (gCaP2max * mCaP2_SM) nS.um-2
   in SM
313. drive_pump_IO4smM: Ca_shell_Extracellular [Extracellular] <=> Ca_shell_IO4sm [IO4sm]
   rate = (IO4sm * pumpon * drive_pump / IO4smM)
   with drive_pump = - (Ca_shell_IO4sm * kt / (Ca_shell_IO4sm + kd)) uM.s-1, pumpon = 1 1
   in IO4smM
314. KC3_IO1spM: K_Extracellular [Extracellular] <=> K_IO1sp [IO1sp]
   modifiers: mKC3_IO1spM [IO1spM], zKC3_IO1spM [IO1spM]
   rate = 0.0
   with carrierValence = 1 1, gKC3 = (gKC3maxIO1sp * mKC3_IO1spM * (zKC3_IO1spM ^ 2.0)) nS.um-2, gKC3maxIO1sp = 3.16969 1.0E-33 A2.m2.s3.item-3.kg-1
   in IO1spM
315. Leak_IO1smM: ion_Extracellular [Extracellular] <=> ion_IO1sm [IO1sm]
   rate = 0.0
   with carrierValence = 1 1, gLIO1sm = 0.00221019 nS.um-2
   in IO1smM
316. KM_smoothdistdenlong: K_Extracellular [Extracellular] <=> K_smooth_distal_dendrite_long [smooth distal dendrite long]
   modifier: mKM_smDlongM [smDlongM]
   rate = 0.0
   with carrierValence = 1 1, gKM = (gKMmax * mKM_smDlongM) nS.um-2
   in smDlongM
317. drive_pump_PM: Ca_shell_Extracellular [Extracellular] <=> Ca_shell_soma [soma]
   rate = (soma * pumpon * drive_pump / PM)
   with drive_pump = - (Ca_shell_soma * kt / (Ca_shell_soma + kd)) uM.s-1, pumpon = 1 1
   in PM
318. K23_maindend: K_Extracellular [Extracellular] <=> K_main_dendrite [main dendrite]
   modifiers: mK23_MM [MM], zK23_MM [MM]
   rate = 0.0
   with carrierValence = 1 1, gK23 = (gK23max * mK23_MM * (zK23_MM ^ 2.0)) nS.um-2
   in MM
319. CaE_IO3smM: Ca_Extracellular [Extracellular] <=> Ca_IO3sm [IO3sm]
   modifiers: mCaE_IO3smM [IO3smM], hCaE_IO3smM [IO3smM]
   rate = 0.0
   with carrierValence = 2 1, gCaE = (gCaEmaxIO3sm * mCaE_IO3smM * hCaE_IO3smM) nS.um-2
   in IO3smM
320. CaT_IO5spM: Ca_Extracellular [Extracellular] <=> Ca_IO5sp [IO5sp]
   modifiers: mCaT_IO5spM [IO5spM], hCaT_IO5spM [IO5spM]
   rate = 0.0
   with carrierValence = 2 1, gCaT = (gCaTmaxIO5sp * mCaT_IO5spM * hCaT_IO5spM) 1
   in IO5spM
321. CaP2_IO2spM: Ca_Extracellular [Extracellular] <=> Ca_IO2sp [IO2sp]
   modifier: mCaP2_IO2spM [IO2spM]
   rate = 0.0
   with carrierValence = 2 1, gCaP2 = (gCaP2maxIO2sp * mCaP2_IO2spM) nS.um-2
   in IO2spM
322. I_from_IO1sp_to_IO1sm: ion_Extracellular [Extracellular] <=> ion_IO1sm [IO1sm]
   rate = 0.0
   with carrierValence = 1 1
   in IO1smM
323. CaP2_IO1smM: Ca_Extracellular [Extracellular] <=> Ca_IO1sm [IO1sm]
   modifier: mCaP2_IO1smM [IO1smM]
   rate = 0.0
   with carrierValence = 2 1, gCaP2 = (gCaP2maxIO1sm * mCaP2_IO1smM) nS.um-2
   in IO1smM
324. Leak_IO6spM: ion_Extracellular [Extracellular] <=> ion_IO6sp [IO6sp]
   rate = 0.0
   with carrierValence = 1 1, gLIO6sp = 0.00270774 nS.um-2
   in IO6spM
325. KC3_IO4smM: K_Extracellular [Extracellular] <=> K_IO4sm [IO4sm]
   modifiers: mKC3_IO4smM [IO4smM], zKC3_IO4smM [IO4smM]
   rate = 0.0
   with carrierValence = 1 1, gKC3 = (gKC3maxIO4sm * mKC3_IO4smM * (zKC3_IO4smM ^ 2.0)) nS.um-2, gKC3maxIO4sm = 0.506424 1.0E-33 A2.m2.s3.item-3.kg-1
   in IO4smM
326. I_from_Soma_to_mainden: ion_Extracellular [Extracellular] <=> ion_main_dendrite [main dendrite]
   rate = 0.0
   with carrierValence = 1 1
   in MM
327. I_from_IO3sm_to_IO3sp: ion_Extracellular [Extracellular] <=> ion_IO3sp [IO3sp]
   rate = 0.0
   with carrierValence = 1 1
   in IO3spM
328. CaE_IO4smM: Ca_Extracellular [Extracellular] <=> Ca_IO4sm [IO4sm]
   modifiers: mCaE_IO4smM [IO4smM], hCaE_IO4smM [IO4smM]
   rate = 0.0
   with carrierValence = 2 1, gCaE = (gCaEmaxIO4sm * mCaE_IO4smM * hCaE_IO4smM) nS.um-2
   in IO4smM
329. CaT_IO2spM: Ca_Extracellular [Extracellular] <=> Ca_IO2sp [IO2sp]
   modifiers: mCaT_IO2spM [IO2spM], hCaT_IO2spM [IO2spM]
   rate = 0.0
   with carrierValence = 2 1, gCaT = (gCaTmaxIO2sp * mCaT_IO2spM * hCaT_IO2spM) 1
   in IO2spM
330. KD_IO4spM: K_Extracellular [Extracellular] <=> K_IO4sp [IO4sp]
   modifiers: mKD_IO4spM [IO4spM], hKD_IO4spM [IO4spM]
   rate = 0.0
   with carrierValence = 1 1, gKD = (gKDmaxIO4sp * mKD_IO4spM * hKD_IO4spM) nS.um-2, gKDmaxIO4sp = 2.53979 1.0E-21 A2.s3.item-2.kg-1
   in IO4spM
331. KA_IO4spM: K_Extracellular [Extracellular] <=> K_IO4sp [IO4sp]
   modifiers: mKA_IO4spM [IO4spM], hKA_IO4spM [IO4spM]
   rate = 0.0
   with carrierValence = 1 1, gKA = (gKAmaxIO4sp * (mKA_IO4spM ^ 4.0) * hKA_IO4spM) nS.um-2, gKAmaxIO4sp = 2.25759 1.0E-57 A2.m6.s3.item-5.kg-1
   in IO4spM
332. CaP2_IO6spM: Ca_Extracellular [Extracellular] <=> Ca_IO6sp [IO6sp]
   modifier: mCaP2_IO6spM [IO6spM]
   rate = 0.0
   with carrierValence = 2 1, gCaP2 = (gCaP2maxIO6sp * mCaP2_IO6spM) nS.um-2
   in IO6spM
333. KM_IO4smM: K_Extracellular [Extracellular] <=> K_IO4sm [IO4sm]
   modifier: mKM_IO4smM [IO4smM]
   rate = 0.0
   with carrierValence = 1 1, gKM = (gKMmaxIO4sm * mKM_IO4smM) nS.um-2, gKMmaxIO4sm = 8.44041e-05 1.0E-12 A2.s3.item-1.kg-1.m-2
   in IO4smM
334. Leak_smoothdistdenshort: ion_Extracellular [Extracellular] <=> ion_smooth_distal_dendrite_short [smooth distal dendrite short]
   rate = 0.0
   with carrierValence = 1 1
   in smDshortM
335. CaT_IO1spM: Ca_Extracellular [Extracellular] <=> Ca_IO1sp [IO1sp]
   modifiers: mCaT_IO1spM [IO1spM], hCaT_IO1spM [IO1spM]
   rate = 0.0
   with carrierValence = 2 1, gCaT = (gCaTmaxIO1sp * mCaT_IO1spM * hCaT_IO1spM) 1
   in IO1spM
336. Leak_adjden: ion_Extracellular [Extracellular] <=> ion_adjacent_dendrite [adjacent dendrite]
   rate = 0.0
   with carrierValence = 1 1
   in AM
337. KA_smoothdistdenshort: K_Extracellular [Extracellular] <=> K_smooth_distal_dendrite_short [smooth distal dendrite short]
   modifiers: mKA_smDshortM [smDshortM], hKA_smDshortM [smDshortM]
   rate = 0.0
   with carrierValence = 1 1, gKA = (gKAmax * (mKA_smDshortM ^ 4.0) * hKA_smDshortM) nS.um-2
   in smDshortM
338. ER_leak_flux: Ca_spine [spine] <=> Ca_ER_spine [ER_spine]
   modifier: ERDensity [ER_SM]
   rate = - (spineBiochemon * ERDensity_ER_SM * vL * (1.0 - (Ca_spine / Ca_ER_spine)))
   with vL = 0.12396 uM.um3.molecules-1.s-1
   in ER_SM
339. Leak_IO2spM: ion_Extracellular [Extracellular] <=> ion_IO2sp [IO2sp]
   rate = 0.0
   with carrierValence = 1 1, gLIO2sp = 0.0091133 nS.um-2
   in IO2spM
340. Khh_IO1smM: K_Extracellular [Extracellular] <=> K_IO1sm [IO1sm]
   modifier: mKhh_IO1smM [IO1smM]
   rate = 0.0
   with carrierValence = 1 1, gKhh = (gKhhmaxIO1sm * (mKhh_IO1smM ^ 4.0)) nS.um-2, gKhhmaxIO1sm = 0.00631484 1.0E-45 A2.m4.s3.item-4.kg-1
   in IO1smM
341. CaP2_IO3smM: Ca_Extracellular [Extracellular] <=> Ca_IO3sm [IO3sm]
   modifier: mCaP2_IO3smM [IO3smM]
   rate = 0.0
   with carrierValence = 2 1, gCaP2 = (gCaP2maxIO3sm * mCaP2_IO3smM) nS.um-2
   in IO3smM
342. K23_IO2spM: K_Extracellular [Extracellular] <=> K_IO2sp [IO2sp]
   modifiers: mK23_IO2spM [IO2spM], zK23_IO2spM [IO2spM]
   rate = 0.0
   with carrierValence = 1 1, gK23 = (gK23maxIO2sp * mK23_IO2spM * (zK23_IO2spM ^ 2.0)) nS.um-2, gK23maxIO2sp = 0.0169247 1.0E-33 A2.m2.s3.item-3.kg-1
   in IO2spM
343. CaT_IO2smM: Ca_Extracellular [Extracellular] <=> Ca_IO2sm [IO2sm]
   modifiers: mCaT_IO2smM [IO2smM], hCaT_IO2smM [IO2smM]
   rate = 0.0
   with carrierValence = 2 1, gCaT = (gCaTmaxIO2sm * mCaT_IO2smM * hCaT_IO2smM) 1
   in IO2smM
344. Leak_IO4smM: ion_Extracellular [Extracellular] <=> ion_IO4sm [IO4sm]
   rate = 0.0
   with carrierValence = 1 1, gLIO4sm = 0.00177249 nS.um-2
   in IO4smM
345. IP3R_fluxD: Ca_adjacent_dendrite [adjacent dendrite] <=> Ca_ER_adjacent_dendrite [ER_adjacent dendrite]
   modifiers: ERDensity_D_ER_AM [ER_AM], h_D_ER_AM [ER_AM], IP3_adjacent_dendrite [adjacent dendrite]
   rate = - (biochemOn * ERDensity_D_ER_AM * Jmax2 * (1.0 - (Ca_adjacent_dendrite / Ca_ER_adjacent_dendrite)) * pow((h_D_ER_AM * IP3_adjacent_dendrite * Ca_adjacent_dendrite / (IP3_adjacent_dendrite + dI) / (Ca_adjacent_dendrite + Kact)),3.0))
   with Jmax2 = 21000 1.0E-57 m6.mol.item-4.s-1
   in ER_AM
346. KC3_IO4spM: K_Extracellular [Extracellular] <=> K_IO4sp [IO4sp]
   modifiers: mKC3_IO4spM [IO4spM], zKC3_IO4spM [IO4spM]
   rate = 0.0
   with carrierValence = 1 1, gKC3 = (gKC3maxIO4sp * mKC3_IO4spM * (zKC3_IO4spM ^ 2.0)) nS.um-2, gKC3maxIO4sp = 1.69319 1.0E-33 A2.m2.s3.item-3.kg-1
   in IO4spM
347. CaP2_IO4smM: Ca_Extracellular [Extracellular] <=> Ca_IO4sm [IO4sm]
   modifier: mCaP2_IO4smM [IO4smM]
   rate = 0.0
   with carrierValence = 2 1, gCaP2 = (gCaP2maxIO4sm * mCaP2_IO4smM) nS.um-2
   in IO4smM
348. drive_pump_IO4spM: Ca_shell_Extracellular [Extracellular] <=> Ca_shell_IO4sp [IO4sp]
   rate = (IO4sp * pumpon * drive_pump / IO4spM)
   with drive_pump = - (Ca_shell_IO4sp * kt / (Ca_shell_IO4sp + kd)) uM.s-1, pumpon = 1 1
   in IO4spM
349. I_from_Smooth_Distal_Dendrite_Short_to_IO3sm: ion_Extracellular [Extracellular] <=> ion_IO3sm [IO3sm]
   rate = 0.0
   with carrierValence = 1 1
   in IO3smM
350. drive_pump_MM: Ca_shell_Extracellular [Extracellular] <=> Ca_shell_main_dendrite [main dendrite]
   rate = (main_dendrite * pumpon * drive_pump / MM)
   with drive_pump = - (Ca_shell_main_dendrite * kt / (Ca_shell_main_dendrite + kd)) uM.s-1, pumpon = 1 1
   in MM
351. CaE_IO6spM: Ca_Extracellular [Extracellular] <=> Ca_IO6sp [IO6sp]
   modifiers: mCaE_IO6spM [IO6spM], hCaE_IO6spM [IO6spM]
   rate = 0.0
   with carrierValence = 2 1, gCaE = (gCaEmaxIO6sp * mCaE_IO6spM * hCaE_IO6spM) nS.um-2
   in IO6spM
352. KC3_IO2spM: K_Extracellular [Extracellular] <=> K_IO2sp [IO2sp]
   modifiers: mKC3_IO2spM [IO2spM], zKC3_IO2spM [IO2spM]
   rate = 0.0
   with carrierValence = 1 1, gKC3 = (gKC3maxIO2sp * mKC3_IO2spM * (zKC3_IO2spM ^ 2.0)) nS.um-2, gKC3maxIO2sp = 2.6038 1.0E-33 A2.m2.s3.item-3.kg-1
   in IO2spM
353. drive_channel_IO3smM: Ca_shell_Extracellular [Extracellular] <=> Ca_shell_IO3sm [IO3sm]
   modifiers: mCaT_IO3smM [IO3smM], hCaT_IO3smM [IO3smM], mCaE_IO3smM [IO3smM], hCaE_IO3smM [IO3smM], mCaP2_IO3smM [IO3smM]
   rate = ((drive_channel > 0.0) * IO3sm * drive_channel / IO3smM)
   with drive_channel = (icaadjust * Ica_IO3smM / (2.0 * _F_nmol_ * depth)) 1000 mol.m-3.s-1, Ica_IO3smM = ((gCaP2 * (VCaP2 - Voltage_IO3smM)) + (gCaT * (VCaT - Voltage_IO3smM)) + (gCaE * (VCaE - Voltage_IO3smM))), icaadjust = 1.55109, gCaT = (gCaTmaxIO3sm * mCaT_IO3smM * hCaT_IO3smM) nS.um-2, gCaE = (gCaEmaxIO3sm * mCaE_IO3smM * hCaE_IO3smM) nS.um-2, gCaP2 = (gCaP2maxIO3sm * mCaP2_IO3smM) nS.um-2
   in IO3smM
354. KA_IO2smM: K_Extracellular [Extracellular] <=> K_IO2sm [IO2sm]
   modifiers: mKA_IO2smM [IO2smM], hKA_IO2smM [IO2smM]
   rate = 0.0
   with carrierValence = 1 1, gKA = (gKAmaxIO2sm * (mKA_IO2smM ^ 4.0) * hKA_IO2smM) nS.um-2, VKA = -85 mV, gKAmaxIO2sm = 0.731103 1.0E-57 A2.m6.s3.item-5.kg-1
   in IO2smM
355. Khh_adjden: K_Extracellular [Extracellular] <=> K_adjacent_dendrite [adjacent dendrite]
   modifier: mKhh_AM [AM]
   rate = 0.0
   with carrierValence = 1 1, gKhh = (gKhhmax * (mKhh_AM ^ 4.0)) nS.um-2
   in AM
356. Khh_spinydistden: K_Extracellular [Extracellular] <=> K_spiny_distal_dendrite [spiny distal dendrite]
   modifier: mKhh_spDM [spDM]
   rate = 0.0
   with carrierValence = 1 1, gKhh = (gKhhmax * (mKhh_spDM ^ 4.0)) nS.um-2
   in spDM
357. Khh_soma: K_Extracellular [Extracellular] <=> K_soma [soma]
   modifier: mKhh_PM [PM]
   rate = 0.0
   with carrierValence = 1 1, gKhh = (gKhhmaxsoma * (mKhh_PM ^ 4.0)) nS.um-2, gKhhmaxsoma = 0.36 1.0E-45 A2.m4.s3.item-4.kg-1
   in PM
358. drive_channel_IO1spM: Ca_shell_Extracellular [Extracellular] <=> Ca_shell_IO1sp [IO1sp]
   modifiers: mCaT_IO1spM [IO1spM], hCaT_IO1spM [IO1spM], mCaE_IO1spM [IO1spM], hCaE_IO1spM [IO1spM], mCaP2_IO1spM [IO1spM]
   rate = ((drive_channel > 0.0) * IO1sp * drive_channel / IO1spM)
   with drive_channel = (icaadjust * Ica_IO1spM / (2.0 * _F_nmol_ * depth)) 1000 mol.m-3.s-1, Ica_IO1spM = ((gCaP2 * (VCaP2 - Voltage_IO1spM)) + (gCaT * (VCaT - Voltage_IO1spM)) + (gCaE * (VCaE - Voltage_IO1spM))), icaadjust = 0.189293, gCaT = (gCaTmaxIO1sp * mCaT_IO1spM * hCaT_IO1spM) nS.um-2, gCaE = (gCaEmaxIO1sp * mCaE_IO1spM * hCaE_IO1spM) nS.um-2, gCaP2 = (gCaP2maxIO1sp * mCaP2_IO1spM) nS.um-2
   in IO1spM
359. CaP2_adjden: Ca_Extracellular [Extracellular] <=> Ca_adjacent_dendrite [adjacent dendrite]
   modifier: mCaP2_AM [AM]
   rate = 0.0
   with carrierValence = 2 1, gCaP2 = (gCaP2max * mCaP2_AM) nS.um-2
   in AM
360. I_from_mainden_to_IO1sm: ion_Extracellular [Extracellular] <=> ion_IO1sm [IO1sm]
   rate = 0.0
   with carrierValence = 1 1
   in IO1smM
361. CaE_IO1smM: Ca_Extracellular [Extracellular] <=> Ca_IO1sm [IO1sm]
   modifiers: mCaE_IO1smM [IO1smM], hCaE_IO1smM [IO1smM]
   rate = 0.0
   with carrierValence = 2 1, gCaE = (gCaEmaxIO1sm * mCaE_IO1smM * hCaE_IO1smM) nS.um-2
   in IO1smM
362. CaT_adjden: Ca_Extracellular [Extracellular] <=> Ca_adjacent_dendrite [adjacent dendrite]
   modifiers: mCaT_AM [AM], hCaT_AM [AM]
   rate = 0.0
   with carrierValence = 2 1, gCaT = (gCaTmax * mCaT_AM * hCaT_AM) 1
   in AM
363. Khh_IO3spM: K_Extracellular [Extracellular] <=> K_IO3sp [IO3sp]
   modifier: mKhh_IO3spM [IO3spM]
   rate = 0.0
   with carrierValence = 1 1, gKhh = (gKhhmaxIO3sp * (mKhh_IO3spM ^ 4.0)) nS.um-2, gKhhmaxIO3sp = 0.0126599 9 A2.m4.s3.item-4.kg-1
   in IO3spM
364. CaP2_IO4spM: Ca_Extracellular [Extracellular] <=> Ca_IO4sp [IO4sp]
   modifier: mCaP2_IO4spM [IO4spM]
   rate = 0.0
   with carrierValence = 2 1, gCaP2 = (gCaP2maxIO4sp * mCaP2_IO4spM) nS.um-2
   in IO4spM
365. drive_channel_IO3spM: Ca_shell_Extracellular [Extracellular] <=> Ca_shell_IO3sp [IO3sp]
   modifiers: mCaT_IO3spM [IO3spM], hCaT_IO3spM [IO3spM], mCaE_IO3spM [IO3spM], hCaE_IO3spM [IO3spM], mCaP2_IO3spM [IO3spM]
   rate = ((drive_channel > 0.0) * IO3sp * drive_channel / IO3spM)
   with drive_channel = (icaadjust * Ica_IO3spM / (2.0 * _F_nmol_ * depth)) 1000 mol.m-3.s-1, Ica_IO3spM = ((gCaP2 * (VCaP2 - Voltage_IO3spM)) + (gCaT * (VCaT - Voltage_IO3spM)) + (gCaE * (VCaE - Voltage_IO3spM))), icaadjust = 0.473937, gCaT = (gCaTmaxIO3sp * mCaT_IO3spM * hCaT_IO3spM), gCaE = (gCaEmaxIO3sp * mCaE_IO3spM * hCaE_IO3spM), gCaP2 = (gCaP2maxIO3sp * mCaP2_IO3spM)
   in IO3spM
366. I_from_Main_Dendrite_to_smoothdistdenshort: ion_Extracellular [Extracellular] <=> ion_smooth_distal_dendrite_short [smooth distal dendrite short]
   rate = 0.0
   with carrierValence = 1 1
   in smDshortM
367. I_from_IO1sm_to_IO1sp: ion_Extracellular [Extracellular] <=> ion_IO1sp [IO1sp]
   rate = 0.0
   with carrierValence = 1 1
   in IO1spM
368. CF-induced Ca influx_spine: Ca_Extracellular [Extracellular] <=> Ca_spine [spine]
   rate = (spineBiochemon * Jch * (t > t1) * (t < t2) * (Ca_Extracellular - Ca_spine))
   with t2 = 0.105 s, t1 = 0.1 s
   in SM
369. IP3R_flux: Ca_spine [spine] <=> Ca_ER_spine [ER_spine]
   modifiers: ERDensity [ER_SM], h_ER_SM [ER_SM], IP3_spine [spine]
   rate = - (spineBiochemon * ERDensity_ER_SM * Jmax2 * (1.0 - (Ca_spine / Ca_ER_spine)) * pow((h_ER_SM * IP3_spine * Ca_spine / (IP3_spine + dI) / (Ca_spine + Kact)),3.0))
   with dI = 20 uM, Jmax2 = 21000 1.0E-57 m6.mol.item-4.s-1, Kact = 0.3 uM
   in ER_SM
370. I_from_Smooth_Distal_Dendrite_Short_to_smoothdistdenlong: ion_Extracellular [Extracellular] <=> ion_smooth_distal_dendrite_long [smooth distal dendrite long]
   rate = 0.0
   with carrierValence = 1 1
   in smDlongM
371. drive_pump_IO1spM: Ca_shell_Extracellular [Extracellular] <=> Ca_shell_IO1sp [IO1sp]
   rate = (IO1sp * pumpon * drive_pump / IO1spM)
   with drive_pump = - (Ca_shell_IO1sp * kt / (Ca_shell_IO1sp + kd)) uM.s-1, pumpon = 1 1
   in IO1spM
372. I_from_Smooth_Distal_Dendrite_Short_to_mainden: ion_Extracellular [Extracellular] <=> ion_main_dendrite [main dendrite]
   rate = 0.0
   with carrierValence = 1 1
   in MM
373. CaT_IO4smM: Ca_Extracellular [Extracellular] <=> Ca_IO4sm [IO4sm]
   modifiers: mCaT_IO4smM [IO4smM], hCaT_IO4smM [IO4smM]
   rate = 0.0
   with carrierValence = 2 1, gCaT = (gCaTmaxIO4sm * mCaT_IO4smM * hCaT_IO4smM) 1
   in IO4smM
374. KC3_IO3spM: K_Extracellular [Extracellular] <=> K_IO3sp [IO3sp]
   modifiers: mKC3_IO3spM [IO3spM], zKC3_IO3spM [IO3spM]
   rate = 0.0
   with carrierValence = 1 1, gKC3 = (gKC3maxIO3sp * mKC3_IO3spM * (zKC3_IO3spM ^ 2.0)) nS.um-2, gKC3maxIO3sp = 1.26599 1.0E-33 A2.m2.s3.item-3.kg-1
   in IO3spM
375. drive_channel_IO4spM: Ca_shell_Extracellular [Extracellular] <=> Ca_shell_IO4sp [IO4sp]
   modifiers: mCaT_IO4spM [IO4spM], hCaT_IO4spM [IO4spM], mCaE_IO4spM [IO4spM], hCaE_IO4spM [IO4spM], mCaP2_IO4spM [IO4spM]
   rate = ((drive_channel > 0.0) * IO4sp * drive_channel / IO4spM)
   with drive_channel = (icaadjust * Ica_IO4spM / (2.0 * _F_nmol_ * depth)) 1000 mol.m-3.s-1, Ica_IO4spM = ((gCaP2 * (VCaP2 - Voltage_IO4spM)) + (gCaT * (VCaT - Voltage_IO4spM)) + (gCaE * (VCaE - Voltage_IO4spM))) pA.um-2, icaadjust = 0.35436, gCaT = (gCaTmaxIO4sp * mCaT_IO4spM * hCaT_IO4spM) nS.um-2, gCaE = (gCaEmaxIO4sp * mCaE_IO4spM * hCaE_IO4spM) nS.um-2, gCaP2 = (gCaP2maxIO4sp * mCaP2_IO4spM) nS.um-2
   in IO4spM
376. K23_smoothdistdenlong: K_Extracellular [Extracellular] <=> K_smooth_distal_dendrite_long [smooth distal dendrite long]
   modifiers: mK23_smDlongM [smDlongM], zK23_smDlongM [smDlongM]
   rate = 0.0
   with carrierValence = 1 1, gK23 = (gK23max * mK23_smDlongM * (zK23_smDlongM ^ 2.0)) nS.um-2
   in smDlongM
377. KD_IO2spM: K_Extracellular [Extracellular] <=> K_IO2sp [IO2sp]
   modifiers: mKD_IO2spM [IO2spM], hKD_IO2spM [IO2spM]
   rate = 0.0
   with carrierValence = 1 1, gKD = (gKDmaxIO2sp * mKD_IO2spM * hKD_IO2spM) nS.um-2, gKDmaxIO2sp = 3.9057 1.0E-21 A2.s3.item-2.kg-1
   in IO2spM
378. drive_channel_IO5spM: Ca_shell_Extracellular [Extracellular] <=> Ca_shell_IO5sp [IO5sp]
   modifiers: mCaT_IO5spM [IO5spM], hCaT_IO5spM [IO5spM], mCaE_IO5spM [IO5spM], hCaE_IO5spM [IO5spM], mCaP2_IO5spM [IO5spM]
   rate = ((drive_channel > 0.0) * IO5sp * drive_channel / IO5spM)
   with drive_channel = (icaadjust * Ica_IO5spM / (2.0 * _F_nmol_ * depth)) 1000 mol.m-3.s-1, Ica_IO5spM = ((gCaP2 * (VCaP2 - Voltage_IO5spM)) + (gCaT * (VCaT - Voltage_IO5spM)) + (gCaE * (VCaE - Voltage_IO5spM))), icaadjust = 0.815717, gCaT = (gCaTmaxIO5sp * mCaT_IO5spM * hCaT_IO5spM), gCaE = (gCaEmaxIO5sp * mCaE_IO5spM * hCaE_IO5spM), gCaP2 = (gCaP2maxIO5sp * mCaP2_IO5spM)
   in IO5spM
379. CaE_smoothdistdenlong: Ca_Extracellular [Extracellular] <=> Ca_smooth_distal_dendrite_long [smooth distal dendrite long]
   modifiers: mCaE_smDlongM [smDlongM], hCaE_smDlongM [smDlongM]
   rate = 0.0
   with carrierValence = 2 1, gCaE = (gCaEmax * mCaE_smDlongM * hCaE_smDlongM) nS.um-2
   in smDlongM
380. KA_spine: K_Extracellular [Extracellular] <=> K_spine [spine]
   modifiers: mKA_SM [SM], hKA_SM [SM]
   rate = 0.0
   with carrierValence = 1 1, gKA = (gKAmax * (mKA_SM ^ 4.0) * hKA_SM) nS.um-2
   in SM
381. I_from_IO4sm_to_Smooth_Distal_Dendrite_Long: ion_Extracellular [Extracellular] <=> ion_smooth_distal_dendrite_long [smooth distal dendrite long]
   rate = 0.0
   with carrierValence = 1 1
   in smDlongM
382. drive_channel_MM: Ca_shell_Extracellular [Extracellular] <=> Ca_shell_main_dendrite [main dendrite]
   modifiers: mCaT_MM [MM], hCaT_MM [MM], mCaE_MM [MM], hCaE_MM [MM], mCaP2_MM [MM]
   rate = ((drive_channel > 0.0) * main_dendrite * drive_channel / MM)
   with drive_channel = (Ica_MM / (2.0 * _F_nmol_ * depth)) 1000 mol.m-3.s-1, Ica_MM = ((gCaP2 * (VCaP2 - Voltage_MM)) + (gCaT * (VCaT - Voltage_MM)) + (gCaE * (VCaE - Voltage_MM))), gCaT = (gCaTmax * mCaT_MM * hCaT_MM) nS.um-2, gCaE = (gCaEmax * mCaE_MM * hCaE_MM) nS.um-2, gCaP2 = (gCaP2max * mCaP2_MM) nS.um-2
   in MM
383. Khh_IO1spM: K_Extracellular [Extracellular] <=> K_IO1sp [IO1sp]
   modifier: mKhh_IO1spM [IO1spM]
   rate = 0.0
   with carrierValence = 1 1, gKhh = (gKhhmaxIO1sp * (mKhh_IO1spM ^ 4.0)) nS.um-2, gKhhmaxIO1sp = 0.0316969 1.0E-45 A2.m4.s3.item-4.kg-1
   in IO1spM
384. ER_leak_fluxD: Ca_adjacent_dendrite [adjacent dendrite] <=> Ca_ER_adjacent_dendrite [ER_adjacent dendrite]
   modifier: ERDensity_D_ER_AM [ER_AM]
   rate = - (biochemOn * ERDensity_D_ER_AM * vL * (1.0 - (Ca_adjacent_dendrite / Ca_ER_adjacent_dendrite)))
   with vL = 0.12396 uM.um3.molecules-1.s-1
   in ER_AM
385. drive_pump_smDlongM: Ca_shell_Extracellular [Extracellular] <=> Ca_shell_smooth_distal_dendrite_long [smooth distal dendrite long]
   rate = (smooth_distal_dendrite_long * pumpon * drive_pump / smDlongM)
   with drive_pump = - (Ca_shell_smooth_distal_dendrite_long * kt / (Ca_shell_smooth_distal_dendrite_long + kd)) uM.s-1, pumpon = 1 1
   in smDlongM